enviPath rule 2-Hydroxyethanone derivative > Aldehyde derivative(s): [#6,#8:9][#6:7]([#6,#8,#16:10])-[#6:2]([H])(-[#8:3]([H]))-[#6:1](=[O:8])-[c:5](:[#6,#8,#16;a:6]):[c:4]>>[#6,#8,#16;a:6]:[c:5](:[c:4])-[#6:1]=[O:8].[#6,#8,#16:10][#6:7]([#6,#8:9])-[#6:2]=[O:3]

[#6,#8:9][#6:7]([#6,#8,#16:10])-[#6:2]([H])(-[#8:3]([H]))-[#6:1](=[O:8])-[c:5](:[#6,#8,#16;a:6]):[c:4]
[#6,#8,#16;a:6]:[c:5](:[c:4])-[#6:1]=[O:8].[#6,#8,#16:10][#6:7]([#6,#8:9])-[#6:2]=[O:3]